Pathway figure: Unifying Views of Autism Spectrum Disorders: A Consideration of Autoregulatory Feedback Loops
Paper: Unifying Views of Autism Spectrum Disorders: A Consideration of Autoregulatory Feedback Loops. Caitlin Mullins, et al. Neuron. ;89(6):1131-1156. PMC5757244, F5
Possible Homo sapiens genes, matched automatically to the figure's text: TSC2, TSC1, ARC

Caption: A1, LTP is exaggerated in Tsc2+/- mice. From (). A2, Activation of NMDARs leads to the inhibition of TSC1/2, which disinhibits TORC1. Activation of TORC1 leads to the translation of proteins important for LTP, including GluA1/2 subunits. AMPAR exocytosis supports LTP. Loss of TSC1/2 (as seen in tuberous sclerosis) would lead to excessive TORC1 activation, and exaggerated LTP (experimentally supported by A1). B1, LTD is exaggerated in FMRP KO mice. From ()(Copyright 2002 National Academy of Sciences, USA). B2, Putative signaling pathway linking metabotropic GluR action to local translation of Arc and LTD. Activation of mGluR1/5 activates PP2A, which dephosphorylates FMRP. This releases mRNA transcripts from FMRP repression, and allows the local translation of LTD-relevant proteins. Translation of Arc supports readout of low spine activity by β-CaMKII, Arc-dependent AMPAR endocytosis, and LTD (). Loss of FMRP (as seen in FXS), leads to decreased inhibition of translation, and increased LTD (see panel B1).
